Text mining of the figure suggests these Homo sapiens genes: TRAF7, TRAF1, TNFSF11, TRAF2, TNFRSF11A, TNFRSF11B, TRAF6, TRAF5, TRAF3, FOS, NFKB1, TRAF4, NFATC2

Caption: The essential signaling pathway for normal osteoclastogenesis. Under physiologic conditions, RANKL produced by osteoblasts binds to RANK on the surface of osteoclast precursors and recruits the adaptor protein TRAF6, leading to NF-κB activation and translocation to the nucleus. NF-κB increases c-Fos expression and c-Fos interacts with NFATc1 to trigger the transcription of osteoclastogenic genes. OPG inhibits the initiation of the process by binding to RANKL. NFAT, nuclear factor of activated T cells; NF-κB, nuclear factor-κB; OPG, osteoprotegerin; RANKL, receptor activator of nuclear factor-κB ligand; TRAF, tumor necrosis factor receptor associated factor.
Paper: Biology of RANK, RANKL, and osteoprotegerin. Brendan F Boyce, et al. Arthritis Res Ther. 2007;9(Suppl 1):S1-S1. PMC1924516, Figure 1
Pathway figure: Essential signaling pathway for normal osteoclastogenesis
